Organism: Escherichia coli K-12 MG1655
EC: 1.16.3.4
Location: Periplasm.
General function: Involved in oxidoreductase activity
Specific function: Probably involved in periplasmic detoxification of copper by oxidizing Cu(+) to Cu(2+) and thus preventing its uptake into the cytoplasm. Possesses phenoloxidase and ferroxidase activities and might be involved in the production of polyphenolic compounds and the prevention of oxidative damage in the periplasm

## Reactions
Iron + Hydrogen ion + Oxygen => Fe3+ + Water
Cu+ + Hydrogen ion + Oxygen => Copper + Water
4 Iron + 4 Hydrogen ion + Oxygen => 4 Fe3+ + 2 Water

## Metabolites
2-Carboxymuconate; 2-Pyrocatechuic acid; Copper; Fe3+; Hydrogen ion; Iron; Oxygen; Water

## Gene Ontology
Function: binding; catalytic activity; cation binding; copper ion binding; ion binding; metal ion binding; oxidoreductase activity; transition metal ion binding
Process: metabolic process; oxidation reduction

## References
PMID 9278503, PMID 10493123, PMID 8202364, PMID 11527384, PMID 11222619, PMID 16738553, PMID 11466290, PMID 9298646, PMID 11399769, PMID 10915804, PMID 11867755, PMID 17218314

Protein: Blue copper oxidase cueO (cueO, b0123, UniProt P36649); also called Copper efflux oxidase